RHEA:68384: L-tryptophyl-[protein] + (2E,6E)-farnesyl diphosphate = (2S,3R)-3-farnesyl-2,3-dihydro-2,N(alpha)-cyclo-L-tryptophyl-[protein] + diphosphate

Left side:
- L-tryptophyl-[protein]: GENERIC:15365; reactive part L-tryptophan residue (CHEBI:29954)
- (2E,6E)-farnesyl diphosphate [2-trans,6-trans-farnesyl diphosphate(3−)]: CHEBI:175763; formula C15H25O7P2, charge -3; SMILES CC(C)=CCC/C(C)=C/CC/C(C)=C/COP(=O)([O-])OP(=O)([O-])[O-]
Right side:
- (2S,3R)-3-farnesyl-2,3-dihydro-2,N(alpha)-cyclo-L-tryptophyl-[protein]: GENERIC:17488; reactive part (2S,3R)-3-farnesyl-2,3-dihydro-2,N(alpha)-cyclo-L-tryptophan residue (CHEBI:177368)
- diphosphate [diphosphate(3−)]: CHEBI:33019; formula HO7P2, charge -3; SMILES O=P([O-])([O-])OP(=O)([O-])O
Reaction SMILES (left to right): *N[C@@H](CC1=CNC2=C1C=CC=C2)C(*)=O.CC(C)=CCC/C(C)=C/CC/C(C)=C/COP(=O)([O-])OP(=O)([O-])[O-]>>*C(=O)[C@@H]1C[C@]2(C/C=C(\C)CC/C=C(\C)CCC=C(C)C)C3=C/C=C\C=C\3N[C@]2([H])N1*.O=P([O-])([O-])OP(=O)([O-])O
Status: approved, chemically balanced.

Enzymes curated in Swiss-Prot (2 proteins, 2 organisms):
- Bacillus subtilis (strain 168): comQ, Tryptophan prenyltransferase ComQ (P33690; physiological direction left-to-right; experimental; PMID:31670609)
- Bacillus subtilis subsp. natto (strain BEST195): comQ, Tryptophan prenyltransferase ComQ (D4G0R4; physiological direction left-to-right; experimental; PMID:29665236)

Literature: PMID:29665236, PMID:31670609
